A KEGG ortholog group

## Pathways
Virion - Ebolavirus, Lyssavirus and Morbillivirus (map03265)

## Functional classification
KEGG Orthology (KO) > Brite Hierarchies > Viral protein families > Viral proteins
Viral proteins > -ssRNA viruses > Lyssavirus

The ortholog described above: Lyssavirus matrix protein
KEGG ortholog K26025
Symbol: M

## References
Tordo N et al. Walking along the rabies genome: is the large G-L intergenic region a remnant gene? Proc Natl Acad Sci U S A 83:3914-8 (1986) PMID:3459163
Mebatsion T et al. Matrix protein of rabies virus is responsible for the assembly and budding of bullet-shaped particles and interacts with the transmembrane spike glycoprotein G. J Virol 73:242-50 (1999) PMID:9847327
